# Cytochrome P-450 oxidized form
KEGG compound C06109

Reactions
  Cytochrome P-450 oxidized form + NADPH <=> Cytochrome P-450 reduced form + NADP+ + H+ (R05102, EC 1.6.2.4)

Comment
  Generic compound in reaction hierarchy

Cross-references
  PubChem: 8371
  ChEBI: 4057
